# Tenm2+Flrt1
Organism: Mus musculus

Receptors in cell-cell communication lists:
1. Adgrl1 (Adhesion G protein-coupled receptor L1): listed by CellChatDB v2; ADGRL signalling; cell-cell contact; PMID 25728924, 34022279, 27091502, 35907405